MNXR121967: reaction in the MetaNetX namespace

Reaction: 3-(4-oxo-4,5-dihydro-1H-imidazol-5-yl)propanoic acid (MNXM1372141) + a reduced two electron carrier (MNXM36) + O2 (MNXM735438) + H2O (WATER) = formate (MNXM39) + 4-oxoglutaramate (MNXM4374) + NH4(+) (MNXM729302) + Acceptor (MNXM8975)
Not balanced or not checked.
Compounds:
- 3-(4-oxo-4,5-dihydro-1H-imidazol-5-yl)propanoic acid (MNXM1372141; chebi:27384), C6H8N2O3, charge 0, SMILES O=C(O)CCC1NC=NC1=O
- a reduced two electron carrier (MNXM36; metacycM:Donor-H2), H4*, charge 0, SMILES [H][*]([H])([H])[H]
- O2 (MNXM735438; chebi:15379), O2, charge 0, SMILES O=O
- H2O (WATER; mnx:WATER), H2O, charge 0, SMILES [H]O[H]
- formate (MNXM39; chebi:15740), CHO2, charge -1, SMILES [H]C(=O)[O-]
- 4-oxoglutaramate (MNXM4374; chebi:27467), C5H6NO4, charge -1, SMILES NC(=O)C(=O)CCC(=O)[O-]
- NH4(+) (MNXM729302; chebi:28938), H4N, charge 1, SMILES [H][N+]([H])([H])[H]
- Acceptor (MNXM8975; keggC:C00028)

The same reaction in each source database:
- MetaCyc RXN-7593: 4-imidazolone-5-propanoate + dioxygen + H2O + a reduced two electron carrier => 4-oxoglutaramate + ammonium + formate + an oxidized electron carrier
- ModelSEED rxn47273: H2O + O2 + 4-Imidazolone-5-propanoate + Donor-H2 = NH3 + Formate + 4-Oxoglutaramate + Acceptor
